Text mining of the figure suggests these Homo sapiens genes: SMAD2, SMAD3, PAX6, BMP4, SMAD1, SMAD5, SMAD4, LEF1, AXIN2, MSX1, MSX2

Caption: A working model for the Wnt, TGF-β, and Pax6 signalling in the regulation of ciliary body development. From embryonic to postnatal stages, the Wnt signalling pathway is mainly involved in cell differentiation and cell maturation in the ciliary body. The TGF-β and Bmp4 signalling pathways principally contribute to fate specification and morphological folding. However, the specific regulatory mechanism of Pax6 on TGF-β and Bmp4 is currently unclear
Paper: The development and the genetic diseases of the ciliary body. Baige Li, et al. Cell Insight. 2024 Jun;3(3). PMC11002873, F3
Pathway figure: Working model for the Wnt, TGFB, and Pax6 signalling in the regulation of ciliary body development
